A KEGG ortholog group

[Diseases]
Combined oxidative phosphorylation deficiency (H00891)

[Functional classification]
KEGG Orthology (KO) > Brite Hierarchies > Protein families: genetic information processing > Mitochondrial biogenesis
Enzymes > 2. Transferases > 2.7  Transferring phosphorus-containing groups > 2.7.7  Nucleotidyltransferases > 2.7.7.6  DNA-directed RNA polymerase
Mitochondrial biogenesis > Mitochondrial DNA transcription, translation, and replication factors > Mitochondrial transcription and translation factors > Mitochondrial RNA polymerase

The ortholog described above: DNA-directed RNA polymerase, mitochondrial
KEGG ortholog K10908
Symbol: POLRMT, RPO41
EC: 2.7.7.6

[Genes in model organisms]
Homo sapiens (human): POLRMT
Mus musculus (house mouse): Polrmt
Drosophila melanogaster (fruit fly): PolrMT
Caenorhabditis elegans (nematode): rpom-1
Saccharomyces cerevisiae (budding yeast): RPO41
Arabidopsis thaliana (thale cress): MGP3, SCA3, AT5G15700
Rattus norvegicus (rat): Polrmt
Danio rerio (zebrafish): polrmt
Schizosaccharomyces pombe (fission yeast): rpo41
Oryza sativa japonica (Japanese rice): 4341695, 4346491

[Cross-references]
COG: COG5108
GO: 0003899

[References]
Minczuk M et al. TEFM (c17orf42) is necessary for transcription of human mtDNA. Nucleic Acids Res 39:4284-99 (2011) doi:10.1093/nar/gkq1224
